1,2-(9Z,12Z,15Z-octadecatrienoyl)-sn-glycero-3-phosphoethanolamine (cpd25148) in ModelSEED biochemistry

formula C41H70NO8P, charge 0, mass 735.0; SMILES CC/C=C\C/C=C\C/C=C\CCCCCCCC(=O)OC[C@H](COP(=O)([O-])OCC[NH3+])OC(=O)CCCCCCC/C=C\C/C=C\C/C=C\CC; InChIKey WIHSZOXPODIZSW-KJIWEYRQSA-N

Synonyms: 1,2-di-(9Z,12Z,15Z-octadecatrienoyl)-sn-glycero-3-phosphoethanolamine; 1-18:3-2-18:3-phosphatidylethanolamine; 18:3-18:3-PE; PE (18:3(9Z,12Z,15Z)/18: 3(9Z,12Z,15Z)) zwitterion; phosphatidylethanolamine (1-18:3-2-18:3)

MetaCyc CPD-8297; ChEBI 189858

Formed in:
- H2O [inside] + ATP [inside] + 1,2-(9Z,12Z,15Z-octadecatrienoyl)-sn-glycero-3-phosphoethanolamine [inside] => ADP [inside] + Phosphate [inside] + H+ [inside] + 1,2-(9Z,12Z,15Z-octadecatrienoyl)-sn-glycero-3-phosphoethanolamine [outside] (rxn18256, EC 3.6.3.1)
- H+ + 1,2-(9Z,12Z,15Z-octadecatrienoyl)-sn-glycero-3-phosphoserine => CO2 + 1,2-(9Z,12Z,15Z-octadecatrienoyl)-sn-glycero-3-phosphoethanolamine (rxn36968, EC 4.1.1.65)
Consumed in:
- L-Serine + 1,2-(9Z,12Z,15Z-octadecatrienoyl)-sn-glycero-3-phosphoethanolamine <=> Aminoethanol + 1,2-(9Z,12Z,15Z-octadecatrienoyl)-sn-glycero-3-phosphoserine (rxn23685, EC 2.7.8.29)
- S-Adenosyl-L-methionine + 1,2-(9Z,12Z,15Z-octadecatrienoyl)-sn-glycero-3-phosphoethanolamine <=> S-Adenosyl-homocysteine + H+ + 1,2-di-(9Z,12Z,15Z-octadecatrienoyl)-sn-glycero-3-phospho-N-methylethanolamine (rxn56986)